Toxoflavine (cpd16564) in ModelSEED biochemistry

formula C7H7N5O2, charge 0, mass 193.0; SMILES Cn1ncnc2c(=O)n(C)c(=O)nc1-2; InChIKey SLGRAIAQIAUZAQ-UHFFFAOYSA-N

Synonyms: 1,6-dimethyl-1H,5H,6H,7H-pyrimido[5,4-e][1,2,4]triazine-5,7-dione; 1,6-dimethylpyrimido(5,4-e)-as-triazine-5,7(1H,6H)-dione; 1,6-dimethylpyrimido[5,4-e][1,2,4]triazine-5,7(1H,6H)-dione; 1,6-dimethylpyrimido[5,4-e][1,2,4]triazine-5,7-dione; 1-methylreumycin; NC72; NSC67078; PKF118-310

KEGG C16789; MetaCyc CPD-21056; ChEBI 80729

Formed in:
- S-Adenosyl-L-methionine + 1-demethyltoxoflavin <=> S-Adenosyl-homocysteine + Toxoflavine (rxn41553)
- dihydrotoxoflavin => Dithiothreitol + Toxoflavine (rxn46213)